Reaction: 2 PMF (MNXM01) [side 1] + H2 (MNXM1108018) [side 1] + 2-demethylmenaquinone-8 (MNXM2178) [side 1] = 2 PMF (MNXM01) [side 2] + 2-demethylmenaquinol-8 (MNXM558) [side 1]
Mass and charge balanced. Transport between compartments.
Compounds:
- PMF (MNXM01; mnx:PMF), H, charge 1, SMILES [H+]
- H2 (MNXM1108018; chebi:18276), H2, charge 0, SMILES [H][H]
- 2-demethylmenaquinone-8 (MNXM2178; chebi:48455), C50H70O2, charge 0, SMILES CC(C)=CCC/C(C)=C/CC/C(C)=C/CC/C(C)=C/CC/C(C)=C/CC/C(C)=C/CC/C(C)=C/CC/C(C)=C/CC1=CC(=O)C2=CC=CC=C2C1=O
- 2-demethylmenaquinol-8 (MNXM558; chebi:61873), C50H72O2, charge 0, SMILES CC(C)=CCC/C(C)=C/CC/C(C)=C/CC/C(C)=C/CC/C(C)=C/CC/C(C)=C/CC/C(C)=C/CC/C(C)=C/CC1=CC(O)=C2C=CC=CC2=C1O

The same reaction in each source database:
- BiGG: 2-Demethylmenaquinol 8 [cytosol] + 2 H+ [extracellular] = 2-Demethylmenaquinone 8 [cytosol] + 2 H+ [cytosol] + Hydrogen [cytosol]
- BiGG: 2-Demethylmenaquinol 8 [cytosol] + 2 H+ [periplasm] = 2-Demethylmenaquinone 8 [cytosol] + 2 H+ [cytosol] + Hydrogen [cytosol]
- ModelSEED: 2 H+ [inside] + H2 [inside] + 2-Demethylmenaquinone 8 [inside] = 2 H+ [outside] + 2-Demethylmenaquinol 8 [inside]

Names: Hydrogenase (Demethylmenaquinone-8: 2 protons); Hydrogenase (Demethylmenaquinone-8: 2 protons) (periplasm); HYD3pp; HYD3
EC numbers: 1.18.99.1 (Transferred entry: 1.12.7.2)
Source identifiers: BiGG HYD3, BiGG HYD3pp, ModelSEED rxn08736, ModelSEED rxn10117
MetaNetX MNXR100755
